GTPase IMAP family member 1 (gene GIMAP1, UniProt Q8WWP7, HMDBP08423, locus 7q36.1); also called Immunity-associated protein 1, hIMAP1

Organism: Homo sapiens
Location: Endoplasmic reticulum membrane; Single-pass type IV membrane protein
General function: Involved in GTP binding
Domains: AIG1 (PF04548)

Associated metabolites
Guanosine triphosphate; N1-Acetylspermine

Gene Ontology
Function: nucleotide binding; gtp binding; guanyl ribonucleotide binding; guanyl nucleotide binding; purine nucleotide binding; binding

References
PMID 14702039, PMID 15489334, PMID 16959974, PMID 11814688